A biochemical reaction

[Equation]
L-Aspartate <=> L-Alanine + CO2

[Compounds]
- CO2 (C00011, CO2)
- L-Alanine (C00041, C3H7NO2)
- L-Aspartate (C00049, C4H7NO4)

[Substrate-product pairs]
- L-Alanine / L-Aspartate (RC00282)

[Pathways]
- Alanine, aspartate and glutamate metabolism (map00250)
- Metabolic pathways (map01100)
- Biosynthesis of amino acids (map01230)

This reaction is L-aspartate 4-carboxy-lyase (L-alanine-forming).
KEGG reaction R00397

[Enzymes]
- aspartate 4-decarboxylase (EC 4.1.1.12)

[Orthologs]
- aspartate 4-decarboxylase (asdA, K09758)

[Cross-references]
- RHEA: 12624
